Organism: Ovis aries
Source: miRTarBase
Content: experimentally tested microRNA to target interactions; genes are those of the organism named

Repressed targets with strong evidence (1):
- VLDLR (very low density lipoprotein receptor): Luciferase reporter assay, qRT-PCR (site GTGTTCAAACTACTGTACATTTT); PMID 35990270

microRNA: oar-miR-199a-3p
